Corticosterone (cpd01450) in ModelSEED biochemistry

formula C21H30O4, charge 0, mass 346.0; SMILES C[C@]12C[C@H](O)[C@H]3[C@@H](CC=C4CC(=O)CC[C@@]43C)[C@@H]1CC[C@@H]2C(=O)CO; InChIKey XYCVOOLPBUQGKO-HJTSIMOOSA-N

Synonyms: (11beta)-11,21-dihydroxypregn-4-ene-3,20-dione; 11beta,21-Dihydroxy-4-pregnene-3,20-dione; 11beta,21-dihydroxypregn-4-ene-3,20-dione; 11beta,21-dihydroxyprogesterone; 17-deoxycortisol; Kendall's compound B; Reichstein's substance H

KEGG C02140; MetaCyc CORTICOSTERONE; ChEBI 16827; BiGG crtstrn

Formed in:
- O2 + 11beta-Hydroxyprogesterone + AH2 <=> H2O + Corticosterone + A (rxn06505, EC 1.14.99.10)
- 5beta-Pregnane-11beta,21-diol-3,20-dione + A <=> Corticosterone + AH2 (rxn06506, EC 1.3.99.6)
- O2 + 2 H+ + DOC + Reducedferredoxin <=> H2O + Corticosterone + Oxidizedferredoxin (rxn06507, EC 1.14.15.4)
- NADP + 5beta-Pregnane-11beta,21-diol-3,20-dione <=> NADPH + H+ + Corticosterone (rxn14379, EC 1.3.1.3)
- NADPH + O2 + H+ + DOC => H2O + NADP + Corticosterone (rxn26988, EC 1.14.15.4)
- O2 + 2 H+ + DOC + 2 Reduced-adrenal-ferredoxins <=> H2O + Corticosterone + 2 Oxidized-adrenal-ferredoxins (rxn40806, EC 1.14.15.4)
- O2 + 2 H+ + DOC + 2 Reduced adrenodoxin <=> H2O + Corticosterone + 2 Oxidized adrenodoxin (rxn52214)
Consumed in:
- NAD + Corticosterone <=> NADH + H+ + 11-Dehydrocorticosterone (rxn02717, EC 1.1.1.-)
- NADP + Corticosterone <=> NADPH + H+ + 11-Dehydrocorticosterone (rxn02718, EC 1.1.1.146)
- O2 + Corticosterone + Reduced adrenodoxin <=> H2O + 18-Hydroxycorticosterone + Oxidized adrenodoxin (rxn06351, EC 1.14.15.4, 1.14.15.5)
- O2 + 2 H+ + Corticosterone + Reduced-ferredoxins <=> H2O + 18-Hydroxycorticosterone + Oxidized-ferredoxins (rxn19326, EC 1.14.15.5)
- NADPH + O2 + H+ + Corticosterone => H2O + NADP + 18-Hydroxycorticosterone (rxn26989, EC 1.14.15.5)
- O2 + 2 H+ + Corticosterone + 2 Reduced-adrenal-ferredoxins <=> H2O + 2 Oxidized-adrenal-ferredoxins (rxn45381)
- O2 + 2 H+ + Corticosterone + 2 Reduced adrenodoxin <=> H2O + 18-Hydroxycorticosterone + 2 Oxidized adrenodoxin (rxn48717)
- NADP + Corticosterone <=> NADPH + H+ + 11-dehydrocorticosterone (rxn51502)
- NAD + Corticosterone <=> NADH + H+ + 11-dehydrocorticosterone (rxn51503)
- NADPH + H+ + Corticosterone <=> NADP + 20beta-dihydrocorticosterone (rxn56881)